Ligand: Guca1b
Organism: Mus musculus
Protein name: Guanylyl cyclase-activating protein 2

Receptors in cell-cell communication lists:
1. Gucy2e (Retinal guanylyl cyclase 1): listed by OmniPath ligrecextra; stimulation; PMID 9931003
2. Gucy2f (Retinal guanylyl cyclase 2): listed by OmniPath ligrecextra; stimulation; PMID 9698373